RAD14 (SGD:S000004814)
GO-CAM causal activity model. Organism: Saccharomyces cerevisiae S288C.

Annotated activities:
- RAD14 has damaged DNA binding; part of DNA damage response [direct assay: PMID 23925126]
- RAD14 has damaged DNA binding [direct assay: PMID 8516285]
- RAD14 acts in nucleotide-excision repair, DNA damage recognition [direct assay: PMID 8516285]
- RAD14 has zinc ion binding [automatically integrated combinatorial: PMID 30358795]
Other statements:
- RAD14 (located in nucleus) [direct assay: PMID 9852079]
- RAD14 (part of nucleotide-excision repair factor 1 complex) [physical interaction: PMID 8621533]